Pathway: AMP biosynthesis via de novo pathway
Organism: Lawsonia intracellularis (strain PHE/MN1-00)

Class: Purine metabolism

Sub-pathway: AMP from IMP
Step 1 of 2: Adenylosuccinate synthetase, gene purA (LI0202), UniProt Q1MRW8, EC 6.3.4.4
  IMP + L-aspartate + GTP = N(6)-(1,2-dicarboxyethyl)-AMP + GDP + phosphate + 2 H(+) [RHEA:15753]
  Cofactors: Mg(2+)
  Location: Cytoplasm
  Function: Plays an important role in the de novo pathway of purine nucleotide biosynthesis. Catalyzes the first committed step in the biosynthesis of AMP from IMP.
  Evidence for the pathway: by sequence model
